Organism: Salmonella agona (strain SL483)

Member: Cytochrome c-552, gene nrfA (SeAg_B4536), UniProt B5F2F2, EC 1.7.2.2
  6 Fe(III)-[cytochrome c] + NH4(+) + 2 H2O = 6 Fe(II)-[cytochrome c] + nitrite + 8 H(+) [RHEA:13089]
  Cofactors: Ca(2+), heme c
  Location: Periplasm
  Evidence for the pathway: by sequence model

Pathway: nitrate reduction (assimilation) (nitrogen metabolism) in Salmonella agona (strain SL483).
